References for The Ezrin/Radixin/Moesin-binding Phosphoprotein 50 (EBP50) Family (TC 8.A.24)

Addi, C., A. Presle, S. Frémont, F. Cuvelier, M. Rocancourt, F. Milin, S. Schmutz, J. Chamot-Rooke, T. Douché, M. Duchateau, Q. Giai Gianetto, A. Salles, H. Ménager, M. Matondo, P. Zimmermann, N. Gupta-Rossi, and A. Echard. (2020). The Flemmingsome reveals an ESCRT-to-membrane coupling via ALIX/syntenin/syndecan-4 required for completion of cytokinesis. Nat Commun 11: 1941.
Bannert, K., P. Berlin, J. Reiner, H. Lemcke, R. David, R. Engelmann, and G. Lamprecht. (2020). SNX27 regulates DRA activity and mediates its direct recycling by PDZ-interaction in early endosomes at the apical pole of Caco2 cells. Am. J. Physiol. Gastrointest Liver Physiol 318: G854-G869.
Bhattacharya, S., C.B. Stanley, W.T. Heller, P.A. Friedman, and Z. Bu. (2019). Dynamic structure of the full-length scaffolding protein NHERF1 influences signaling complex assembly. J. Biol. Chem. [Epub: Ahead of Print]
Borisovska, M. (2018). Syntaxins on granules promote docking of granules via interactions with munc18. Sci Rep 8: 193.
Broere, N., J. Hillesheim, B. Tuo, H. Jorna, A.B. Houtsmuller, S. Shenolikar, E.J. Weinman, M. Donowitz, U. Seidler, H.R. de Jonge, and B.M. Hogema. (2007). Cystic Fibrosis Transmembrane Conductance Regulator Activation Is Reduced in the Small Intestine of Na+/H+ Exchanger 3 Regulatory Factor 1 (NHERF-1)- but Not NHERF-2-deficient Mice. J. Biol. Chem. 282: 37575-37584.
Brückner, K., J. Pablo Labrador, P. Scheiffele, A. Herb, P.H. Seeburg, and R. Klein. (1999). EphrinB ligands recruit GRIP family PDZ adaptor proteins into raft membrane microdomains. Neuron. 22: 511-524.
Cheng, J., B.D. Moyer, M. Milewski, J. Loffing, M. Ikeda, J.E. Mickle, G.R. Cutting, M. Li, B.A. Stanton, and W.B. Guggino. (2002). A Golgi-associated PDZ domain protein modulates cystic fibrosis transmembrane regulator plasma membrane expression. J. Biol. Chem. 277: 3520-3529.
Cheng, J., H. Wang, and W.B. Guggino. (2004). Modulation of mature cystic fibrosis transmembrane regulator protein by the PDZ domain protein CAL. J. Biol. Chem. 279: 1892-1898.
El-Haou, S., E. Balse, N. Neyroud, G. Dilanian, B. Gavillet, H. Abriel, A. Coulombe, A. Jeromin, and S.N. Hatem. (2009). Kv4 potassium channels form a tripartite complex with the anchoring protein SAP97 and CaMKII in cardiac myocytes. Circ Res 104: 758-769.
Engel, M., P. Snikeris, N. Matosin, K.A. Newell, X.F. Huang, and E. Frank. (2016). mGluR2/3 agonist LY379268 rescues NMDA and GABAA receptor level deficits induced in a two-hit mouse model of schizophrenia. Psychopharmacology (Berl) 233: 1349-1359.
Fanning, A.S., B.J. Jameson, L.A. Jesaitis, and J.M. Anderson. (1998). The tight junction protein ZO-1 establishes a link between the transmembrane protein occludin and the actin cytoskeleton. J. Biol. Chem. 273: 29745-29753.
Furuse, M., M. Itoh, T. Hirase, A. Nagafuchi, S. Yonemura, S. Tsukita, and S. Tsukita. (1994). Direct association of occludin with ZO-1 and its possible involvement in the localization of occludin at tight junctions. J. Cell Biol. 127: 1617-1626.
Giepmans, B.N. (2006). Role of connexin43-interacting proteins at gap junctions. Adv Cardiol 42: 41-56.
He, J., M. Bellini, J. Xu, A.M. Castleberry, and R.A. Hall. (2004). Interaction with cystic fibrosis transmembrane conductance regulator-associated ligand (CAL) inhibits beta1-adrenergic receptor surface expression. J. Biol. Chem. 279: 50190-50196.
Jeyifous, O., E.I. Lin, X. Chen, S.E. Antinone, R. Mastro, R. Drisdel, T.S. Reese, and W.N. Green. (2016). Palmitoylation regulates glutamate receptor distributions in postsynaptic densities through control of PSD95 conformation and orientation. Proc. Natl. Acad. Sci. USA 113: E8482-E8491.
Jurkiewicz, D., K. Michalec, K. Skowronek, and K.A. Nałęcz. (2017). Tight junction protein ZO-1 controls organic cation/carnitine transporter OCTN2 (SLC22A5) in a protein kinase C-dependent way. Biochim. Biophys. Acta. 1864: 797-805.
Li, J., Z. Dai, D. Jana, D.J. Callaway, and Z. Bu. (2005). Ezrin controls the macromolecular complexes formed between an adapter protein Na+/H+ exchanger regulatory factor and the cystic fibrosis transmembrane conductance regulator. J Biol Chem. 280: 37634-37643.
Mamonova, T., Q. Zhang, J.A. Khajeh, Z. Bu, A. Bisello, and P.A. Friedman. (2015). Canonical and Noncanonical Sites Determine NPT2A Binding Selectivity to NHERF1 PDZ1. PLoS One 10: e0129554.
Mitsou, I., H.A.B. Multhaupt, and J.R. Couchman. (2017). Proteoglycans, ion channels and cell-matrix adhesion. Biochem. J. 474: 1965-1979.
Nicolodi, M. and F. Sicuteri. (1996). Fibromyalgia and migraine, two faces of the same mechanism. Serotonin as the common clue for pathogenesis and therapy. Adv Exp Med Biol 398: 373-379.
Niu, W., X. Rong, Q. Zhao, X. Liu, L. Xu, S. Li, and X. Li. (2023). [Wine-processed enhances efficacy of aumolertinib against EGFRmutant non-small cell lung cancer xenografts in nude mouse brain]. Nan Fang Yi Ke Da Xue Xue Bao 43: 375-382.
Park, K.S., M.S. Jeong, J.H. Kim, and S.B. Jang. (2005). Overexpression, purification, and characterization of PDZ domain proteins NHERF and E3KARP in Escherichia coli. Protein Expr Purif 40: 197-202.
Philley, J.V., A. Kannan, and S. Dasgupta. (2016). MDA-9/Syntenin Control. J Cell Physiol 231: 545-550.
Ramananda, Y., P. Liyanage, Y. Huang, A. Porollo, G. Hannig, A.P. Naren, and K. Arora. (2025). Catalytic region mimetics in Na+ /H+ exchanger regulatory factor 4 suppress Guanylate Cyclase 2C activity to regulate enterotoxin triggered diarrhea. J. Biol. Chem. 110559. [Epub: Ahead of Print]
Ravi, A.S., M. Zeng, X. Chen, G. Sandoval, J. Diaz-Alonso, M. Zhang, and R.A. Nicoll. (2022). Long-term potentiation reconstituted with an artificial TARP/PSD-95 complex. Cell Rep 41: 111483.
Rogelj, B., J.C. Mitchell, C.C. Miller, and D.M. McLoughlin. (2006). The X11/Mint family of adaptor proteins. Brain Res Rev 52: 305-315.
Ruan, Y.C., Y. Wang, N. Da Silva, B. Kim, R.Y. Diao, E. Hill, D. Brown, H.C. Chan, and S. Breton. (2014). CFTR interacts with ZO-1 to regulate tight junction assembly and epithelial differentiation through the ZONAB pathway. J Cell Sci 127: 4396-4408.
Scott, R.O., W.R. Thelin, and S.L. Milgram. (2002). A novel PDZ protein regulates the activity of guanylyl cyclase C, the heat-stable enterotoxin receptor. J. Biol. Chem. 277: 22934-22941.
Setoguchi, K., H. Otera, and K. Mihara. (2006). Cytosolic factor- and TOM-independent import of C-tail-anchored mitochondrial outer membrane proteins. EMBO. J. 25: 5635-5647.
Sun, N., Y.J. Qin, C. Xu, T. Xia, Z.W. Du, L.P. Zheng, A.A. Li, F. Meng, Y. Zhang, J. Zhang, X. Liu, T.Y. Li, D.Y. Zhu, and Q.G. Zhou. (2022). Design of fast-onset antidepressant by dissociating SERT from nNOS in the DRN. Science 378: 390-398.
Tan, H.L., S.L. Chiu, Q. Zhu, and R.L. Huganir. (2020). GRIP1 regulates synaptic plasticity and learning and memory. Proc. Natl. Acad. Sci. USA 117: 25085-25091.
Walsh, D.R., T.D. Nolin, and P.A. Friedman. (2015). Drug Transporters and Na+/H+ Exchange Regulatory Factor PSD-95/Drosophila Discs Large/ZO-1 Proteins. Pharmacol Rev 67: 656-680.
Wang, P., Z. Ye, and D.K. Banfield. (2020). A novel mechanism for the retention of Golgi membrane proteins mediated by the Bre5p/Ubp3p deubiquitinase complex. Mol. Biol. Cell 31: 2139-2155.
Xavier, R., S. Rabizadeh, K. Ishiguro, N. Andre, J.B. Ortiz, H. Wachtel, D.G. Morris, M. Lopez-Ilasaca, A.C. Shaw, W. Swat, and B. Seed. (2004). Discs large (Dlg1) complexes in lymphocyte activation. J. Cell Biol. 166: 173-178.
Yang, J., R. Sarker, V. Singh, P. Sarker, J. Yin, T.E. Chen, R. Chaerkady, X. Li, C.M. Tse, and M. Donowitz. (2015). The NHERF2 sequence adjacent and upstream of the ERM-binding domain affects NHERF2-ezrin binding and dexamethasone stimulated NHE3 activity. Biochem. J. 470: 77-90.
Yang, J., V. Singh, B. Cha, T.E. Chen, R. Sarker, R. Murtazina, S. Jin, N.C. Zachos, G.H. Patterson, C.M. Tse, O. Kovbasnjuk, X. Li, and M. Donowitz. (2013). NHERF2 protein mobility rate is determined by a unique C-terminal domain that is also necessary for its regulation of NHE3 protein in OK cells. J. Biol. Chem. 288: 16960-16974.
Yun, J.H., S.W. Park, K.J. Kim, J.S. Bae, E.H. Lee, S.H. Paek, S.U. Kim, S. Ye, J.H. Kim, and C.H. Cho. (2017). Endothelial STAT3 Activation Increases Vascular Leakage Through Downregulating Tight Junction Proteins: Implications for Diabetic Retinopathy. J Cell Physiol 232: 1123-1134.
Zachos, N.C., C. Hodson, O. Kovbasnjuk, X. Li, W.R. Thelin, B. Cha, S. Milgram, and M. Donowitz. (2008). Elevated intracellular calcium stimulates NHE3 activity by an IKEPP (NHERF4) dependent mechanism. Cell Physiol Biochem 22: 693-704.
Zeng, M., J. Díaz-Alonso, F. Ye, X. Chen, J. Xu, Z. Ji, R.A. Nicoll, and M. Zhang. (2019). Phase Separation-Mediated TARP/MAGUK Complex Condensation and AMPA Receptor Synaptic Transmission. Neuron. 104: 529-543.e6.
Zhang, W., Z. Zhang, Y. Zhang, and A.P. Naren. (2017). CFTR-NHERF2-LPA₂ Complex in the Airway and Gut Epithelia. Int J Mol Sci 18:.
Zou, S., J.D. Pita-Almenar, and A. Eskin. (2011). Regulation of glutamate transporter GLT-1 by MAGI-1. J Neurochem 117: 833-840.